DNA polymerase III subunit epsilon (dnaQ, PA1816)

Organism: Pseudomonas aeruginosa PAO1
Location: Cytoplasmic
General function: Involved in DNA binding
Specific function: DNA polymerase III is a complex, multichain enzyme responsible for most of the replicative synthesis in bacteria. The epsilon subunit contain the editing function and is a proofreading 3'-5' exonuclease

Reactions:
Deoxynucleoside triphosphate + DNA <=> Pyrophosphate
Deoxynucleoside triphosphate + DNA(n) => Pyrophosphate + DNA(n+1)

Metabolites:
dATP; dCTP; dGTP; Pyrophosphate; Thymidine 5'-triphosphate

Gene Ontology:
Component: cell part; intracellular
Function: binding; catalytic activity; DNA binding; DNA polymerase activity; DNA-directed DNA polymerase activity; exonuclease activity; hydrolase activity; hydrolase activity, acting on ester bonds; nuclease activity; nucleic acid binding; nucleotidyltransferase activity; transferase activity; transferase activity, transferring phosphorus-containing groups
Process: cellular macromolecule metabolic process; DNA metabolic process; DNA replication; macromolecule metabolic process; metabolic process